Organism: Homo sapiens

Regulation collected from pathway and interaction resources:
AR (Androgen receptor) regulates transcription of [this gene product] [HTRIdb; PMID 20610535]
FOXP3 (Forkhead box protein P3) regulates transcription of [this gene product] [HTRIdb; PMID 20554955]
Binding partners, no direction known: DIPK1B [HPRD, SPIKE; PMID 16169070, 17145710]

Intercellular roles and location: intracellular

Target: RBMS2
Identifier: Q15434
Protein name: RNA-binding motif, single-stranded-interacting protein 2